A human gene variant entry

Variations:
* mutations; OmimVar: 300515

Networks:
* Interstrand crosslink repair (nt06508)

Diseases:
* Fanconi anemia (H00238)

The variant described above: FANCB mutation
KEGG variant 2187v1, Homo sapiens
Type: Loss of function
Gene: FANCB  FA complementation group B

References:
* Meetei AR et al. X-linked inheritance of Fanconi anemia complementation group B. Nat Genet 36:1219-24 (2004) PMID:15502827
